Organism: Homo sapiens

Receptors in cell-cell communication lists:
1. xxx: listed by Kirouac 2010

Ligand: intercellular adhesion molecule 2 (ICAM2)